5-aminoindole
Homo sapiens, Comparative Toxicogenomics Database, MeSH C512101

5-aminoindole results in increased expression of mRNA:
- NFE2L2 (PMID 26862668)
